Caption: The polyol pathway and the role of aldose reductase in diabetic complications. Modified after Grewal et al. [18]. Abbreviations: NADPH: nicotinamide adenine dinucleotide phosphate + hydrogen; NADP+: nicotinamide adenine dinucleotide phosphate; NADH: nicotinamide adenine dinucleotide + hydrogen; NAD+: nicotinamide adenine dinucleotide; GSSG: oxidized glutathione; GSH: reduced glutathione
Paper: Effects of High Glucose on Simulated Ischemia/Reperfusion Injury in Isolated Cardiomyocytes. Miriam J. K. Walter, et al. Int J Mol Sci. 2025 Jul;26(13). PMC12250458, F1
Pathway figure: Polyol pathway and the role of aldose reductase in diabetic complications
